MNXR154002: Excretion of 4-beta-OH-gliclazide into bile

Reaction: H(+) (MNXM1) [side 1] + ADP (MNXM40333) [side 1] + 4-beta-OH-gliclazide (MNXM744447) [side 2] + phosphate (MNXM9) [side 1] = ATP (MNXM3) [side 1] + 4-beta-OH-gliclazide (MNXM744447) [side 1] + H2O (WATER) [side 1]
Mass and charge balanced. Transport between compartments.
Compounds:
- H(+) (MNXM1; mnx:PROTON), H, charge 1, SMILES [H+]
- ADP (MNXM40333; chebi:456216), C10H12N5O10P2, charge -3, SMILES NC1=NC=NC2=C1N=CN2[C@@H]1O[C@H](COP(=O)([O-])OP(=O)([O-])[O-])[C@@H](O)[C@H]1O
- 4-beta-OH-gliclazide (MNXM744447; biggM:4bhglz), C15H21N3O4S, charge 0, SMILES CC1=CC=C(S(=O)(=O)NC(=O)NN2CC3CCCC3C2O)C=C1
- phosphate (MNXM9; chebi:43474), HO4P, charge -2, SMILES [H]OP(=O)([O-])[O-]
- ATP (MNXM3; chebi:30616), C10H12N5O13P3, charge -4, SMILES NC1=NC=NC2=C1N=CN2[C@@H]1O[C@H](COP(=O)([O-])OP(=O)([O-])OP(=O)([O-])[O-])[C@@H](O)[C@H]1O
- H2O (WATER; mnx:WATER), H2O, charge 0, SMILES [H]O[H]

The same reaction in each source database:
- BiGG 4BHGLZABCt (Excretion of 4-beta-OH-gliclazide into bile): ADP C10H12N5O10P2 [cytosol] + H+ [cytosol] + Phosphate [cytosol] + 4-beta-OH-gliclazide [extracellular] = ATP C10H12N5O13P3 [cytosol] + H2O H2O [cytosol] + 4-beta-OH-gliclazide [cytosol]
- VMH 4BHGLZABCt: Water [cytosol] + ATP [cytosol] + 4-beta-OH-gliclazide [cytosol] => h [cytosol] + ADP [cytosol] + hydrogenphosphate [cytosol] + 4-beta-OH-gliclazide [extracellular]
